Organism: Streptomyces coelicolor A3(2)
Source: Abasy Atlas

Targets (1):
- SCO7314, RNA polymerase sigma factor: weak evidence

Regulon: SCO7278 regulon
